References for The Artificial DNA Framework Channel (ADFC) Family (TC 1.D.308)

Han, X., S. Xu, L. Wang, Z. Bi, D. Wang, H. Bu, J. Da, Y. Liu, and W. Tan. (2024). Artificial DNA Framework Channel Modulates Antiapoptotic Behavior in Ischemia-Stressed Cells via Destabilizing Promoter G-Quadruplex. ACS Nano 18: 6147-6161.